GEMIN2-HDAC11 complex
Homo sapiens, CORUM

HDAC11 is involved in mRNA splicing and functionally associates with the SMN complex. Downregulation of HDAC11 in T cells causes a functional U12-type splicing defect, resulting in mis-splicing of the ATXN10 gene. Gemin2 is described as part of SMN sub-network (PMID: 23752268).

Synonyms: HDAC11-SIP1 complex
Functions: SMN complex; histone deacetylase binding; regulation of RNA splicing
Drugs: The CEM T cell line was used due to its relevance as a model in immune response, viral infection, and cancers, such as T- and B-cell malignancies, for which the HDAC inhibitor drugs vorinostat and romidepsin are currently being employed for treatment (PMID: 23752268).
Cell line: human CEM T cells, HeLa cells
Purification: western blot; flag tag
Reference: PMID 23752268

Subunits (2):
- HDAC11 (histone deacetylase 11): Histone deacetylase 11
- GEMIN2 (gem nuclear organelle associated protein 2): Gem-associated protein 2
